Plant Extracts (part 11 of 21)
Homo sapiens, Comparative Toxicogenomics Database, MeSH D010936

- [Plant Extracts co-treated with Resveratrol] results in decreased expression of MIR211 mRNA (PMID 23557933)
- [Plant Extracts co-treated with Resveratrol] results in decreased expression of MIR212 mRNA (PMID 23557933)
- [Plant Extracts co-treated with Resveratrol] results in decreased expression of MIR214 mRNA (PMID 23557933)
- [Plant Extracts co-treated with Resveratrol] results in decreased expression of MIR25 mRNA (PMID 23557933)
- [Plant Extracts co-treated with Resveratrol] results in decreased expression of MIR296 mRNA (PMID 23557933)
- [Plant Extracts co-treated with Resveratrol] results in increased expression of MIR296 mRNA (PMID 23557933)
- [Plant Extracts co-treated with Resveratrol] results in decreased expression of MIR30C2 mRNA (PMID 23557933)
- [Plant Extracts co-treated with Resveratrol] results in increased expression of MIR30C2 mRNA (PMID 23557933)
- [Plant Extracts co-treated with Resveratrol] results in decreased expression of MIR323 mRNA (PMID 23557933)
- [Plant Extracts co-treated with Resveratrol] results in decreased expression of MIR331 mRNA (PMID 23557933)
- [Plant Extracts co-treated with Resveratrol] results in decreased expression of MIR339 mRNA (PMID 23557933)
- [Plant Extracts co-treated with Resveratrol] results in decreased expression of MIR34A mRNA (PMID 23557933)
- [Plant Extracts co-treated with Resveratrol] results in decreased expression of MIR34B mRNA (PMID 23557933)
- [Plant Extracts co-treated with Resveratrol] results in decreased expression of MIR494 mRNA (PMID 23557933)
- [Plant Extracts co-treated with Resveratrol] results in decreased expression of MIR503HG mRNA (PMID 23557933)
- [Plant Extracts co-treated with Resveratrol] results in increased expression of MIR663A mRNA (PMID 23557933)
- [Plant Extracts co-treated with Resveratrol] results in decreased expression of MIR7-3 mRNA (PMID 23557933)
- [Plant Extracts co-treated with Resveratrol] results in decreased expression of MIR7-3HG mRNA (PMID 23557933)
- [Plant Extracts co-treated with Resveratrol] results in decreased expression of MIR9-1 mRNA (PMID 23557933)
- [Plant Extracts co-treated with Resveratrol] results in decreased expression of MIR93 mRNA (PMID 23557933)
- [Plant Extracts co-treated with Resveratrol] results in decreased expression of MIR99B mRNA (PMID 23557933)
- [Plant Extracts co-treated with Resveratrol] results in increased expression of MIS12 mRNA (PMID 23557933)
- [Plant Extracts co-treated with Resveratrol] results in increased expression of MIS18BP1 mRNA (PMID 23557933)
- [Plant Extracts co-treated with Resveratrol] results in decreased expression of MISP mRNA (PMID 23557933)
- [Plant Extracts co-treated with Resveratrol] results in increased expression of MKKS mRNA (PMID 23557933)
- [Plant Extracts co-treated with Resveratrol] results in increased expression of MKLN1 mRNA (PMID 23557933)
- [Plant Extracts co-treated with Resveratrol] results in decreased expression of MKNK2 mRNA (PMID 23557933)
- [Plant Extracts co-treated with Resveratrol] results in increased expression of MKS1 mRNA (PMID 23557933)
- [Plant Extracts co-treated with Resveratrol] results in decreased expression of MLLT1 mRNA (PMID 23557933)
- [Plant Extracts co-treated with Resveratrol] results in decreased expression of MLLT6 mRNA (PMID 23557933)
- [Plant Extracts co-treated with Resveratrol] results in decreased expression of MLPH mRNA (PMID 23557933)
- [Plant Extracts co-treated with Resveratrol] results in increased expression of MMADHC mRNA (PMID 23557933)
- [Plant Extracts results in increased abundance of Cannabinoids] inhibits the reaction [TNF protein results in increased expression of MMP1 mRNA] (PMID 31250491)
- [Plant Extracts co-treated with Resveratrol] results in decreased expression of MMP10 mRNA (PMID 23557933)
- [Plant Extracts co-treated with Resveratrol] results in decreased expression of MMP11 mRNA (PMID 23557933)
- [Plant Extracts co-treated with Resveratrol] results in decreased expression of MMP14 mRNA (PMID 23557933)
- [Plant Extracts co-treated with Resveratrol] results in decreased expression of MMP16 mRNA (PMID 23557933)
- Plant Extracts inhibits the reaction [TGFB1 protein results in increased activity of MMP2 protein] (PMID 35146896)
- Plant Extracts inhibits the reaction [TGFB1 protein results in increased expression of MMP2 protein] (PMID 28258635)
- Plant Extracts inhibits the reaction [TNF protein results in increased expression of MMP2 protein] (PMID 25019995)
- Plant Extracts results in decreased expression of and results in decreased activity of MMP2 protein (PMID 23201449, 23955962, 27322511)
- Plant Extracts results in decreased secretion of and results in decreased expression of MMP2 protein (PMID 20670616)
- SB 203580 affects the reaction [U 0126 promotes the reaction [Plant Extracts results in decreased expression of MMP2 protein]] (PMID 28181379)
- U 0126 promotes the reaction [Plant Extracts results in decreased expression of MMP2 protein] (PMID 28181379)
- [Plant Extracts co-treated with Resveratrol] results in decreased expression of MMP23B mRNA (PMID 23557933)
- Plant Extracts inhibits the reaction [Oxygen deficiency results in increased expression of MMP7 mRNA] (PMID 23452621)
- [Plant Extracts results in increased abundance of Cannabinoids] inhibits the reaction [TNF protein results in increased expression of MMP7 mRNA] (PMID 31250491)
- Plant Extracts inhibits the reaction [Tetradecanoylphorbol Acetate results in increased activity of MMP9 protein] (PMID 22634262, 32519806)
- Plant Extracts inhibits the reaction [Tetradecanoylphorbol Acetate results in increased expression of MMP9 mRNA] (PMID 22634262, 30259628, 32519806)
- Plant Extracts inhibits the reaction [Tetradecanoylphorbol Acetate results in increased expression of MMP9 protein] (PMID 30259628)
- Plant Extracts inhibits the reaction [TNF protein results in increased expression of MMP9 protein] (PMID 18841906, 25019995)
- Plant Extracts results in decreased expression of and results in decreased activity of MMP9 protein (PMID 23955962)
- Plant Extracts results in decreased secretion of and results in decreased expression of MMP9 protein (PMID 20670616)
- [Plant Extracts results in increased abundance of Cannabinoids] inhibits the reaction [TNF protein results in increased expression of MMP9 mRNA] (PMID 31250491)
- [Plant Extracts results in increased abundance of Cannabinoids] inhibits the reaction [TNF protein results in increased secretion of MMP9 protein] (PMID 31250491)
- [Plant Extracts co-treated with Resveratrol] results in increased expression of MMUT mRNA (PMID 23557933)
- [Plant Extracts co-treated with Resveratrol] results in decreased expression of MNX1 mRNA (PMID 23557933)
- [Plant Extracts co-treated with Resveratrol] results in decreased expression of MOGAT3 mRNA (PMID 23557933)
- [Plant Extracts co-treated with Resveratrol] results in increased expression of MON2 mRNA (PMID 23557933)
- [Plant Extracts co-treated with Resveratrol] results in increased expression of MORC3 mRNA (PMID 23557933)
- [Plant Extracts co-treated with Resveratrol] results in increased expression of MORF4L2 mRNA (PMID 23557933)
- [Plant Extracts co-treated with Resveratrol] results in increased expression of MORN2 mRNA (PMID 23557933)
- [Plant Extracts co-treated with Resveratrol] results in decreased expression of MOS mRNA (PMID 23557933)
- [Plant Extracts co-treated with Resveratrol] results in decreased expression of MOSPD3 mRNA (PMID 23557933)
- [Plant Extracts co-treated with Resveratrol] results in increased expression of MPC1 mRNA (PMID 23557933)
- [Plant Extracts co-treated with Resveratrol] results in increased expression of MPHOSPH8 mRNA (PMID 23557933)
- [Plant Extracts co-treated with Resveratrol] results in increased expression of MPHOSPH9 mRNA (PMID 23557933)
- [Plant Extracts co-treated with Resveratrol] results in increased expression of MPP7 mRNA (PMID 23557933)
- [Plant Extracts co-treated with Resveratrol] results in decreased expression of MPZ mRNA (PMID 23557933)
- [Plant Extracts co-treated with Resveratrol] results in decreased expression of MRAP mRNA (PMID 23557933)
- [Plant Extracts co-treated with Resveratrol] results in decreased expression of MRAP2 mRNA (PMID 23557933)
- [Plant Extracts co-treated with Resveratrol] results in increased expression of MRE11 mRNA (PMID 23557933)
- [Plant Extracts co-treated with Resveratrol] results in decreased expression of MRGPRF mRNA (PMID 23557933)
- [Plant Extracts co-treated with Resveratrol] results in decreased expression of MRGPRX1 mRNA (PMID 23557933)
- [Plant Extracts co-treated with Resveratrol] results in decreased expression of MRGPRX4 mRNA (PMID 23557933)
- [Plant Extracts co-treated with Resveratrol] results in increased expression of MRNIP mRNA (PMID 23557933)
- [Plant Extracts co-treated with Resveratrol] results in decreased expression of MROH5 mRNA (PMID 23557933)
- [Plant Extracts co-treated with Resveratrol] results in decreased expression of MROH6 mRNA (PMID 23557933)
- [Plant Extracts co-treated with Resveratrol] results in decreased expression of MROH7 mRNA (PMID 23557933)
- [Plant Extracts co-treated with Aflatoxin B1 co-treated with aflatoxin B2 co-treated with aflatoxin G1 co-treated with aflatoxin G2] results in decreased expression of MRPL12 mRNA (PMID 31904472)
- [Plant Extracts co-treated with enniatins] results in decreased expression of MRPL12 mRNA (PMID 31904472)
- [Plant Extracts co-treated with Resveratrol] results in increased expression of MRPL15 mRNA (PMID 23557933)
- [Plant Extracts co-treated with Resveratrol] results in increased expression of MRPL16 mRNA (PMID 23557933)
- [Plant Extracts co-treated with Resveratrol] results in increased expression of MRPL17 mRNA (PMID 23557933)
- [Plant Extracts co-treated with Resveratrol] results in increased expression of MRPL20 mRNA (PMID 23557933)
- [Plant Extracts co-treated with Resveratrol] results in increased expression of MRPL22 mRNA (PMID 23557933)
- [Plant Extracts co-treated with Resveratrol] results in increased expression of MRPL3 mRNA (PMID 23557933)
- [Plant Extracts co-treated with Resveratrol] results in increased expression of MRPL32 mRNA (PMID 23557933)
- [Plant Extracts co-treated with Resveratrol] results in increased expression of MRPL33 mRNA (PMID 23557933)
- [Plant Extracts co-treated with Resveratrol] results in increased expression of MRPL46 mRNA (PMID 23557933)
- [Plant Extracts co-treated with Resveratrol] results in decreased expression of MRPL47 mRNA (PMID 23557933)
- [Plant Extracts co-treated with Resveratrol] results in increased expression of MRPL47 mRNA (PMID 23557933)
- [Plant Extracts co-treated with Resveratrol] results in increased expression of MRPL49 mRNA (PMID 23557933)
- [Plant Extracts co-treated with Resveratrol] results in increased expression of MRPL57 mRNA (PMID 23557933)
- [Plant Extracts co-treated with Resveratrol] results in increased expression of MRPS14 mRNA (PMID 23557933)
- [Plant Extracts co-treated with Resveratrol] results in decreased expression of MRPS2 mRNA (PMID 23557933)
- [Plant Extracts co-treated with Resveratrol] results in decreased expression of MRPS22 mRNA (PMID 23557933)
- [Plant Extracts co-treated with Resveratrol] results in increased expression of MRPS23 mRNA (PMID 23557933)
- [Plant Extracts co-treated with Resveratrol] results in increased expression of MRPS25 mRNA (PMID 23557933)
- [Plant Extracts co-treated with Resveratrol] results in increased expression of MRPS27 mRNA (PMID 23557933)
- [Plant Extracts co-treated with Resveratrol] results in increased expression of MRPS33 mRNA (PMID 23557933)
- [Plant Extracts co-treated with Resveratrol] results in increased expression of MRPS9 mRNA (PMID 23557933)
- [Plant Extracts co-treated with Resveratrol] results in decreased expression of MRTFA mRNA (PMID 23557933)
- [Plant Extracts co-treated with Resveratrol] results in increased expression of MRTO4 mRNA (PMID 23557933)
- [Plant Extracts co-treated with Resveratrol] results in decreased expression of MS4A10 mRNA (PMID 23557933)
- [Plant Extracts co-treated with Resveratrol] results in increased expression of MSANTD2 mRNA (PMID 23557933)
- [Plant Extracts co-treated with Resveratrol] results in increased expression of MSH3 mRNA (PMID 23557933)
- [Plant Extracts co-treated with Resveratrol] results in increased expression of MSH6 mRNA (PMID 23557933)
- [Plant Extracts co-treated with Resveratrol] results in decreased expression of MSL1 mRNA (PMID 23557933)
- [Plant Extracts co-treated with Resveratrol] results in increased expression of MSL3L2 mRNA (PMID 23557933)
- Plant Extracts affects the reaction [Lipopolysaccharides affects the expression of MSR1 mRNA] (PMID 28070326)
- Plant Extracts affects the reaction [Lipopolysaccharides affects the expression of MT1E mRNA] (PMID 28070326)
- Plant Extracts affects the reaction [Lipopolysaccharides affects the expression of MT1F mRNA] (PMID 28070326)
- [Plant Extracts co-treated with Resveratrol] results in decreased expression of MT1IP mRNA (PMID 23557933)
- [Plant Extracts co-treated with Resveratrol] results in decreased expression of MT3 mRNA (PMID 23557933)
- [Plant Extracts co-treated with Resveratrol] results in increased expression of MTCP1 mRNA (PMID 23557933)
- [Plant Extracts co-treated with Resveratrol] results in increased expression of MTERF2 mRNA (PMID 23557933)
- [Plant Extracts co-treated with Resveratrol] results in increased expression of MTERF3 mRNA (PMID 23557933)
- [Plant Extracts co-treated with Resveratrol] results in increased expression of MTF2 mRNA (PMID 23557933)
- [Plant Extracts co-treated with Resveratrol] results in decreased expression of MTFR1L mRNA (PMID 23557933)
- [Plant Extracts co-treated with Resveratrol] results in increased expression of MTFR1L mRNA (PMID 23557933)
- [Plant Extracts co-treated with Resveratrol] results in increased expression of MTHFD1 mRNA (PMID 23557933)
- [Plant Extracts co-treated with Resveratrol] results in increased expression of MTM1 mRNA (PMID 23557933)
- [Plant Extracts co-treated with Resveratrol] results in increased expression of MTMR6 mRNA (PMID 23557933)
- [Plant Extracts co-treated with Resveratrol] results in increased expression of MTO1 mRNA (PMID 23557933)
- [Plant Extracts co-treated with Resveratrol] results in increased expression of MTPAP mRNA (PMID 23557933)
- [Plant Extracts co-treated with Resveratrol] results in increased expression of MTREX mRNA (PMID 23557933)
- [Plant Extracts co-treated with Resveratrol] results in increased expression of MTRF1L mRNA (PMID 23557933)
- [Plant Extracts co-treated with Resveratrol] results in increased expression of MTX3 mRNA (PMID 23557933)
- [Plant Extracts co-treated with Resveratrol] results in decreased expression of MUC1 mRNA (PMID 23557933)
- [Plant Extracts co-treated with Resveratrol] results in decreased expression of MUC12 mRNA (PMID 23557933)
- [Plant Extracts co-treated with Resveratrol] results in decreased expression of MUC16 mRNA (PMID 23557933)
- [Plant Extracts co-treated with Resveratrol] results in decreased expression of MUC21 mRNA (PMID 23557933)
- [Plant Extracts co-treated with Resveratrol] results in decreased expression of MUC6 mRNA (PMID 23557933)
- [Plant Extracts co-treated with Resveratrol] results in decreased expression of MUCL1 mRNA (PMID 23557933)
- [Plant Extracts co-treated with Resveratrol] results in decreased expression of MVB12A mRNA (PMID 23557933)
- Plant Extracts affects the reaction [Lipopolysaccharides affects the expression of MX1 mRNA] (PMID 28070326)
- Plant Extracts affects the reaction [Lipopolysaccharides affects the expression of MX2 mRNA] (PMID 28070326)
- [Plant Extracts co-treated with Resveratrol] results in increased expression of MX2 mRNA (PMID 23557933)
- [Plant Extracts co-treated with Resveratrol] results in decreased expression of MXRA8 mRNA (PMID 23557933)
- [Plant Extracts co-treated with Resveratrol] results in decreased expression of MYBPH mRNA (PMID 23557933)
- [Plant Extracts co-treated with Resveratrol] results in decreased expression of MYCNOS mRNA (PMID 23557933)
- [Plant Extracts co-treated with Resveratrol] results in increased expression of MYCNOS mRNA (PMID 23557933)
- Plant Extracts inhibits the reaction [Oxygen deficiency results in increased expression of MYD88 mRNA] (PMID 23452621)
- [Plant Extracts co-treated with Resveratrol] results in increased expression of MYEF2 mRNA (PMID 23557933)
- [Plant Extracts co-treated with Resveratrol] results in decreased expression of MYEOV mRNA (PMID 23557933)
- [Plant Extracts co-treated with Resveratrol] results in decreased expression of MYH14 mRNA (PMID 23557933)
- [Plant Extracts co-treated with Resveratrol] results in decreased expression of MYL11 mRNA (PMID 23557933)
- [Plant Extracts co-treated with Resveratrol] results in decreased expression of MYL12B mRNA (PMID 23557933)
- [Plant Extracts co-treated with Resveratrol] results in decreased expression of MYLK2 mRNA (PMID 23557933)
- [Plant Extracts co-treated with Resveratrol] results in increased expression of MYNN mRNA (PMID 23557933)
- [Plant Extracts co-treated with Resveratrol] results in increased expression of MYO5A mRNA (PMID 23557933)
- [Plant Extracts co-treated with Resveratrol] results in decreased expression of MYOD1 mRNA (PMID 23557933)
- [Plant Extracts co-treated with Resveratrol] results in decreased expression of MYOZ1 mRNA (PMID 23557933)
- [Plant Extracts co-treated with Resveratrol] results in decreased expression of MYOZ3 mRNA (PMID 23557933)
- [Plant Extracts co-treated with Resveratrol] results in decreased expression of MYPOP mRNA (PMID 23557933)
- [Plant Extracts co-treated with Resveratrol] results in increased expression of N4BP2 mRNA (PMID 23557933)
- [Plant Extracts co-treated with Resveratrol] results in increased expression of NAA15 mRNA (PMID 23557933)
- [Plant Extracts co-treated with Resveratrol] results in increased expression of NAA16 mRNA (PMID 23557933)
- [Plant Extracts co-treated with Resveratrol] results in increased expression of NAA30 mRNA (PMID 23557933)
- [Plant Extracts co-treated with Resveratrol] results in increased expression of NAA35 mRNA (PMID 23557933)
- [Plant Extracts co-treated with Resveratrol] results in increased expression of NAA40 mRNA (PMID 23557933)
- [Plant Extracts co-treated with Resveratrol] results in decreased expression of NAALADL2 mRNA (PMID 23557933)
- [Plant Extracts co-treated with Resveratrol] results in decreased expression of NACC1 mRNA (PMID 23557933)
- [Plant Extracts co-treated with Resveratrol] results in increased expression of NADK2 mRNA (PMID 23557933)
- [Plant Extracts co-treated with Resveratrol] results in increased expression of NAE1 mRNA (PMID 23557933)
- [Plant Extracts co-treated with Resveratrol] results in increased expression of NAGK mRNA (PMID 23557933)
- [Plant Extracts co-treated with Oxygen deficiency] results in decreased expression of NAIP protein (PMID 23452621)
- [Plant Extracts co-treated with Resveratrol] results in decreased expression of NANOS2 mRNA (PMID 23557933)
- [Plant Extracts co-treated with Resveratrol] results in increased expression of NANS mRNA (PMID 23557933)
- [Plant Extracts co-treated with Resveratrol] results in increased expression of NAP1L4 mRNA (PMID 23557933)
- [Plant Extracts co-treated with Resveratrol] results in increased expression of NAPG mRNA (PMID 23557933)
- [Plant Extracts co-treated with Resveratrol] results in increased expression of NARF mRNA (PMID 23557933)
- [Plant Extracts co-treated with Resveratrol] results in increased expression of NARS2 mRNA (PMID 23557933)
- [Plant Extracts co-treated with Resveratrol] results in decreased expression of NAT16 mRNA (PMID 23557933)
- [Plant Extracts co-treated with Resveratrol] results in increased expression of NAT9 mRNA (PMID 23557933)
- Plant Extracts affects the reaction [Lipopolysaccharides affects the expression of NAV3 mRNA] (PMID 28070326)
- [Plant Extracts co-treated with Resveratrol] results in increased expression of NAXD mRNA (PMID 23557933)
- [Plant Extracts co-treated with Resveratrol] results in increased expression of NBEAL1 mRNA (PMID 23557933)
- [Plant Extracts co-treated with Resveratrol] results in increased expression of NBN mRNA (PMID 23557933)
- [Plant Extracts co-treated with Resveratrol] results in increased expression of NBPF15 mRNA (PMID 23557933)
- [Plant Extracts co-treated with Resveratrol] results in increased expression of NBR1 mRNA (PMID 23557933)
- [Plant Extracts co-treated with Resveratrol] results in increased expression of NCAPD2 mRNA (PMID 23557933)
- Plant Extracts affects the reaction [Lipopolysaccharides affects the expression of NCAPG mRNA] (PMID 28070326)
- [Plant Extracts co-treated with Resveratrol] results in increased expression of NCBP1 mRNA (PMID 23557933)
- [Plant Extracts co-treated with Resveratrol] results in increased expression of NCBP2 mRNA (PMID 23557933)
- [Plant Extracts co-treated with Resveratrol] results in decreased expression of NCCRP1 mRNA (PMID 23557933)
- [Resveratrol co-treated with Plant Extracts] inhibits the reaction [[Dietary Fats co-treated with Dietary Carbohydrates] results in increased expression of NCF1 protein] (PMID 21289251)
- [Plant Extracts co-treated with Resveratrol] results in decreased expression of NCKAP5L mRNA (PMID 23557933)
- [Plant Extracts co-treated with Resveratrol] results in increased expression of NCL mRNA (PMID 23557933)
- [Plant Extracts co-treated with Resveratrol] results in decreased expression of NCMAP mRNA (PMID 23557933)
- [Plant Extracts co-treated with Resveratrol] results in decreased expression of NCR2 mRNA (PMID 23557933)
- [Plant Extracts co-treated with beauvericin co-treated with enniatins] results in increased expression of ND2 mRNA (PMID 34015425)
- [Plant Extracts co-treated with beauvericin] results in increased expression of ND2 mRNA (PMID 34015425)
- [Plant Extracts co-treated with ochratoxin A co-treated with Zearalenone co-treated with beauvericin] results in increased expression of ND2 mRNA (PMID 34015425)
- [Plant Extracts co-treated with ochratoxin A co-treated with Zearalenone] results in increased expression of ND2 mRNA (PMID 34015425)
- [Plant Extracts co-treated with ochratoxin A] results in increased expression of ND2 mRNA (PMID 34015425)
- [Plant Extracts co-treated with Zearalenone] results in increased expression of ND2 mRNA (PMID 34015425)
- [Plant Extracts co-treated with Aflatoxin B1 co-treated with aflatoxin B2 co-treated with aflatoxin G1 co-treated with aflatoxin G2] results in increased expression of ND3 mRNA (PMID 31904472)
- [Plant Extracts co-treated with beauvericin co-treated with enniatins] results in increased expression of ND3 mRNA (PMID 34015425)
- [Plant Extracts co-treated with beauvericin] results in increased expression of ND3 mRNA (PMID 34015425)
- [Plant Extracts co-treated with enniatins] results in increased expression of ND3 mRNA (PMID 31904472)
- [Plant Extracts co-treated with ochratoxin A co-treated with Zearalenone co-treated with beauvericin] results in increased expression of ND3 mRNA (PMID 34015425)
- [Plant Extracts co-treated with ochratoxin A co-treated with Zearalenone] results in increased expression of ND3 mRNA (PMID 34015425)
- [Plant Extracts co-treated with ochratoxin A] results in increased expression of ND3 mRNA (PMID 34015425)
- [Plant Extracts co-treated with Zearalenone] results in increased expression of ND3 mRNA (PMID 34015425)
- [Plant Extracts co-treated with Aflatoxin B1 co-treated with aflatoxin B2 co-treated with aflatoxin G1 co-treated with aflatoxin G2] results in increased expression of ND4 mRNA (PMID 31904472)
- [Plant Extracts co-treated with beauvericin co-treated with enniatins] results in increased expression of ND4 mRNA (PMID 34015425)
- [Plant Extracts co-treated with beauvericin] results in increased expression of ND4 mRNA (PMID 34015425)
- [Plant Extracts co-treated with enniatins] results in increased expression of ND4 mRNA (PMID 31904472)
- [Plant Extracts co-treated with ochratoxin A co-treated with Zearalenone co-treated with beauvericin] results in decreased expression of ND4 mRNA (PMID 34015425)
- [Plant Extracts co-treated with ochratoxin A] results in increased expression of ND4 mRNA (PMID 34015425)
- [Plant Extracts co-treated with Zearalenone] results in increased expression of ND4 mRNA (PMID 34015425)
- [Plant Extracts co-treated with Aflatoxin B1 co-treated with aflatoxin B2 co-treated with aflatoxin G1 co-treated with aflatoxin G2] results in increased expression of ND4L mRNA (PMID 31904472)
- [Plant Extracts co-treated with beauvericin co-treated with enniatins] results in increased expression of ND4L mRNA (PMID 34015425)
- [Plant Extracts co-treated with beauvericin] results in increased expression of ND4L mRNA (PMID 34015425)
- [Plant Extracts co-treated with ochratoxin A] results in increased expression of ND4L mRNA (PMID 34015425)
- [Plant Extracts co-treated with Zearalenone] results in increased expression of ND4L mRNA (PMID 34015425)
- [Plant Extracts co-treated with beauvericin co-treated with enniatins] results in increased expression of ND5 mRNA (PMID 34015425)
- [Plant Extracts co-treated with beauvericin] results in increased expression of ND5 mRNA (PMID 34015425)
- [Plant Extracts co-treated with ochratoxin A co-treated with Zearalenone] results in increased expression of ND5 mRNA (PMID 34015425)
- [Plant Extracts co-treated with ochratoxin A] results in increased expression of ND5 mRNA (PMID 34015425)
- [Plant Extracts co-treated with Zearalenone] results in increased expression of ND5 mRNA (PMID 34015425)
- [Plant Extracts co-treated with beauvericin co-treated with enniatins] results in increased expression of ND6 mRNA (PMID 34015425)
- [Plant Extracts co-treated with beauvericin] results in increased expression of ND6 mRNA (PMID 34015425)
- [Plant Extracts co-treated with ochratoxin A co-treated with Zearalenone] results in increased expression of ND6 mRNA (PMID 34015425)
- [Plant Extracts co-treated with Zearalenone] results in increased expression of ND6 mRNA (PMID 34015425)
- [Plant Extracts co-treated with Resveratrol] results in increased expression of NDE1 mRNA (PMID 23557933)
- [Plant Extracts co-treated with Resveratrol] results in increased expression of NDUFAF7 mRNA (PMID 23557933)
- [Plant Extracts co-treated with Resveratrol] results in increased expression of NDUFB1 mRNA (PMID 23557933)
- [Plant Extracts co-treated with Resveratrol] results in decreased expression of NDUFB7 mRNA (PMID 23557933)
- [Plant Extracts co-treated with Resveratrol] results in increased expression of NDUFS1 mRNA (PMID 23557933)
- [Plant Extracts co-treated with Resveratrol] results in increased expression of NDUFS2 mRNA (PMID 23557933)
- [Plant Extracts co-treated with Resveratrol] results in increased expression of NDUFS3 mRNA (PMID 23557933)
- [Plant Extracts co-treated with Resveratrol] results in increased expression of NEDD1 mRNA (PMID 23557933)
- [Plant Extracts co-treated with Resveratrol] results in increased expression of NEK1 mRNA (PMID 23557933)
- [Plant Extracts co-treated with Resveratrol] results in increased expression of NEK4 mRNA (PMID 23557933)
- [Plant Extracts co-treated with Resveratrol] results in increased expression of NEK9 mRNA (PMID 23557933)
- [Plant Extracts co-treated with Resveratrol] results in decreased expression of NELFA mRNA (PMID 23557933)
- [Plant Extracts co-treated with Resveratrol] results in increased expression of NELFCD mRNA (PMID 23557933)
- [Plant Extracts co-treated with Resveratrol] results in increased expression of NEMF mRNA (PMID 23557933)
- [Plant Extracts co-treated with Resveratrol] results in decreased expression of NEU4 mRNA (PMID 23557933)
- [Plant Extracts co-treated with Resveratrol] results in decreased expression of NEUROD2 mRNA (PMID 23557933)
- [Plant Extracts co-treated with Resveratrol] results in decreased expression of NEUROG1 mRNA (PMID 23557933)
- [Plant Extracts co-treated with Resveratrol] results in decreased expression of NEUROG3 mRNA (PMID 23557933)
- [Plant Extracts co-treated with Resveratrol] results in decreased expression of NFATC1 mRNA (PMID 23557933)
- [Plant Extracts co-treated with Resveratrol] results in decreased expression of NFATC4 mRNA (PMID 23557933)
- 2-(2-amino-3-methoxyphenyl)-4H-1-benzopyran-4-one inhibits the reaction [Plant Extracts affects the localization of NFE2L2 protein] (PMID 21840424)
- 2-(2-chloro-4-iodophenylamino)-N-cyclopropylmethoxy-3,4-difluorobenzamide inhibits the reaction [Plant Extracts results in increased activity of NFE2L2 protein] (PMID 24646717)
- 2-(2-chloro-4-iodophenylamino)-N-cyclopropylmethoxy-3,4-difluorobenzamide inhibits the reaction [[Plant Extracts results in increased activity of NFE2L2 protein] which results in increased expression of NQO1 mRNA] (PMID 24646717)
- 2-(4-morpholinyl)-8-phenyl-4H-1-benzopyran-4-one inhibits the reaction [Plant Extracts affects the localization of NFE2L2 protein] (PMID 21840424)
- Paraquat promotes the reaction [Plant Extracts affects the localization of NFE2L2 protein] (PMID 24141985)
- Plant Extracts inhibits the reaction [tert-Butylhydroperoxide results in decreased expression of NFE2L2 protein] (PMID 27050144)
- Plant Extracts promotes the reaction [Paraquat results in increased expression of NFE2L2 protein] (PMID 24141985)
- [Plant Extracts results in increased activity of NFE2L2 protein] which results in increased expression of NQO1 mRNA (PMID 24646717)
- Plant Extracts results in increased expression of and affects the localization of NFE2L2 protein (PMID 21840424, 24141985)
- Plant Extracts results in increased phosphorylation of and results in increased activity of and affects the localization of NFE2L2 protein (PMID 30626086)
